Cul4b (MGI:MGI:1919834)
Organism: Mus musculus, Homo sapiens
Type: Gene Ontology causal activity model

Annotated activities:
- Cul4b acts causally upstream of or within positive regulation of G1/S transition of mitotic cell cycle [PMID 19056892]
- Cul4b acts causally upstream of or within proteasomal protein catabolic process (input RGS2) [PMID 25970626]
- Cul4b acts causally upstream of or within positive regulation of protein catabolic process [PMID 18602923]
Other statements:
- Cul4b (part of Cul4B-RING E3 ubiquitin ligase complex) [GO_REF:0000008]